Ortholog: adhesion G-protein coupled receptor G1
KEGG ortholog K08450
Symbol: ADGRG1, GPR56

Diseases:
Polymicrogyria (H00271)

Functional classification:
KEGG Orthology (KO) > Brite Hierarchies > Protein families: metabolism > Peptidases and inhibitors
KEGG Orthology (KO) > Brite Hierarchies > Protein families: signaling and cellular processes > G protein-coupled receptors
Peptidases and inhibitors > Mixed peptidases > Family P2
G protein-coupled receptors > Adhesion receptor family > Others

Genes in model organisms:
Homo sapiens (human): ADGRG1
Mus musculus (house mouse): Adgrg1
Rattus norvegicus (rat): Adgrg1
Danio rerio (zebrafish): adgrg1, 563479

Cross-references:
GO: 0005518

References:
Liu M et al. GPR56, a novel secretin-like human G-protein-coupled receptor gene. Genomics 55:296-305 (1999) PMID:10049584
